Staphylococcus aureus N315 (BioModels MODEL2007150001): Lipopolysaccharide biosynthesis
Organism: Staphylococcus aureus
1 reaction.
The model assigns no subsystems; reactions are grouped by the KEGG pathway of their KEGG reaction, so a group may be only a fragment of its pathway.

1. D-glycero-D-manno-heptose 1,7-bisphosphate phosphatase (R05647), EC 3.1.3.82
   D-glycero-beta-D-manno-Heptose 1,7-bisphosphate + H2O <=> D-glycero-beta-D-manno-Heptose 1-phosphate + Orthophosphate  (cytosol)
   KEGG R05647